Caption: As previously reported , , stimulation of the pathway by pheromone in opaque cells results in activation of the transcription factor Cph1 to induce the mating response (left), whereas white cells use the same pathway, but a different downstream transcription factor, Tec1, to promote biofilm formation in response to pheromone (middle). The scaffold protein Cst5 is required for both pheromone responses. Our present study shows that the MAP kinase pathway can also be activated in a different way in white cells, as by the hyperactive Ste11ΔN467 (right). This results in rewiring of the components, such that white cells now recruit the opaque-specific transcription factor Cph1 instead of Tec1 to promote a different behavioral response, switching to the opaque phase. Only one of the two MAP kinases, Cek1, is required for this response, while Cek2 is dispensable (indicated by the unfilled circle). In contrast to the pheromone-induced biofilm formation and mating response, Ste11-induced white-opaque switching does not depend on the scaffold protein Cst5. The signals that activate Ste11 in such an alternative way are unknown and may or may not involve the simultaneous presence of pheromone to induce white-opaque switching only under appropriate conditions. In our experiments, the upregulation of CPH1 in white cells also induced biofilm formation in a Tec1-dependent manner, in line with two recent studies , that also found a role for Cph1 in white cell biofilm formation (not shown in the figure).
Paper: Activation of the Cph1-Dependent MAP Kinase Signaling Pathway Induces White-Opaque Switching in Candida albicans . Bernardo Ramírez-Zavala, et al. PLoS Pathog. 2013 Oct;9(10):e1003696. PMC3795047, F11
Pathway figure: Activation of the Cph1-Dependent MAP Kinase Signaling Pathway Induces White-Opaque Switching in Candida albicans
